# Smad2-Smad3 complex

Organism: Mus musculus
Source: CORUM
Cell line: COS cells
Purification: anti tag coimmunoprecipitation
Reference: PMID 9670020

Subunits (2):
- Smad2 (SMAD family member 2): Mothers against decapentaplegic homolog 2
- Smad3 (SMAD family member 3): Mothers against decapentaplegic homolog 3

Functions: positive regulation of transcription, DNA-templated; transforming growth factor beta receptor signaling pathway
